Yeats4 (MGI:MGI:1927224)
GO-CAM causal activity model. Organism: Mus musculus.

Annotated activities:
- Yeats4 has protein binding [physical interaction: PMID 10913114]
Other statements:
- Yeats4 (located in nucleoplasm) [direct assay: PMID 10913114]